Subunit: ATF7
Organism: Homo sapiens

Complexes listed under this subunit:
1. bZIP transcription factor complex, ATF7-ATF7: ATF7 x2 [ComplexPortal; PMID 14755292, 23661758, 28186491, 31958521]
2. bZIP transcription factor complex, ATF3-ATF7: ATF7, ATF3 [ComplexPortal; PMID 32922364, 14755292, 23661758, 28186491]
3. bZIP transcription factor complex, ATF7-NFE2: ATF7, NFE2 [ComplexPortal; PMID 20102225, 14755292, 23661758, 28186491]
4. bZIP transcription factor complex, ATF7-CEBPG: ATF7, CEBPG [ComplexPortal; PMID 20102225, 14755292, 23661758, 28186491]
5. bZIP transcription factor complex, ATF7-FOSL2: FOSL2, ATF7 [ComplexPortal; PMID 20102225, 14755292, 23661758, 28186491]
6. bZIP transcription factor complex, ATF7-DDIT3: ATF7, DDIT3 [ComplexPortal; PMID 20102225, 14755292, 23661758, 28186491]
7. bZIP transcription factor complex, ATF7-NFE2L1: ATF7, NFE2L1 [ComplexPortal; PMID 20102225, 14755292, 23661758, 28186491]